cyanide detoxification II (MetaCyc pathway)

2 reactions in ModelSEED biochemistry, ordered through shared intermediates.

1. H2O + HCN => Formamide
  formamide hydro-lyase (cyanide-forming), rxn01023; EC 2.7.1.59, 4.2.1.66, 5.1.3.8
2. H2O + Formamide <=> NH3 + Formate
  Formamide amidohydrolase, rxn00374; EC 3.5.1.49; dG'0 -17.8 +/- 1.2 kcal/mol (Group contribution)

Classes: Cyanide Detoxification; Detoxification